KIRA6
Homo sapiens, Comparative Toxicogenomics Database, MeSH C000709187

KIRA6 results in decreased activity of protein:
- ERN1 (PMID 33813002)

Interactions in context:
- KIRA6 inhibits the reaction [Cadmium Chloride results in increased expression of ERN1 protein] (PMID 33813002)
- KIRA6 inhibits the reaction [Arsenic Trioxide results in increased expression of HSPA5 protein] (PMID 34560123)
- KIRA6 inhibits the reaction [surfactin peptide results in increased phosphorylation of MAP3K5 protein] (PMID 34850538)
- KIRA6 inhibits the reaction [Arsenic Trioxide results in increased phosphorylation of MAPK1 protein] (PMID 34560123)
- KIRA6 inhibits the reaction [Arsenic Trioxide results in increased phosphorylation of MAPK3 protein] (PMID 34560123)
- KIRA6 inhibits the reaction [Arsenic Trioxide results in increased phosphorylation of MAPK8 protein] (PMID 34560123)
- KIRA6 inhibits the reaction [surfactin peptide results in increased phosphorylation of MAPK8 protein] (PMID 34850538)
- KIRA6 inhibits the reaction [surfactin peptide results in increased phosphorylation of MAPK9 protein] (PMID 34850538)
- KIRA6 inhibits the reaction [Cadmium Chloride results in increased expression of XBP1 protein alternative form] (PMID 33813002)

Effects on cell and tissue processes:
- KIRA6 inhibits the reaction [surfactin peptide results in increased negative regulation of cell population proliferation], in Osteoblasts, Cell Line, Tumor (PMID 34850538)
- [KIRA6 results in decreased activity of ERN1 protein] which results in increased negative regulation of kinase activity, in Kidney Tubules, Proximal, Epithelial Cells, Cell Line (PMID 33813002)
- KIRA6 inhibits the reaction [Cadmium Chloride results in increased positive regulation of apoptotic process], in Kidney Tubules, Proximal, Epithelial Cells, Cell Line (PMID 33813002)
- KIRA6 inhibits the reaction [Cadmium Chloride results in increased positive regulation of peptidyl-serine phosphorylation of STAT protein], in Kidney Tubules, Proximal, Epithelial Cells, Cell Line (PMID 33813002)
- KIRA6 inhibits the reaction [[Cadmium Chloride results in increased positive regulation of peptidyl-serine phosphorylation of STAT protein] which results in increased phosphorylation of and results in decreased activity of STAT3 protein], in Kidney Tubules, Proximal, Epithelial Cells, Cell Line (PMID 33813002)
